chitosanase (EC 3.2.1.132): catalytic mechanism

The enzyme chitosanase is an inverting glycoside hydrolase belonging to family 46. It catalyses the hydrolysis of chitosan, a linear polysaccharide of beta-(1,4)-linked D-glucosamine residues. Many species of soil bacteria, fungi and certain plants express chitosanases capable of degrading chitosan. The enzyme has been implicated in the resistance of E.Coli against the toxic effects of chitosan by breaking the high molecular weight polymer into short chain forms, which are non toxic to the bacteria.
Reference protein: Chitosanase, csn (P33665) of Streptomyces sp. (strain N174)
Reaction: water (CHEBI:15377) + beta-D-glucosaminyl-(1->4)-beta-D-glucosamine (CHEBI:50677) => beta-D-glucosamine (CHEBI:28393) + beta-D-glucosamine (CHEBI:28393)

Mechanism proposal 1 (rating 3 of 3): The reaction is thought to proceed through a single displacement mechanism involving an oxocarbenium ion transition state. Asp 40 acts as a general base to a structurally conserved water molecule which then attacks the substrate's anomeric carbon in an SN2 manner, with inversion of stereochemistry. Simultaneously, Glu22 acts as a general acid to the displaced polysaccharide.
Step 1. 
References: X-ray structure of an anti-fungal chitosanase from streptomyces N174 (PMID:8564542); Accessory active site residues of Streptomyces sp. N174 chitosanase (PMID:19143844); Chitosanase from Streptomyces sp. strain N174: a comparative review of its structure and function. (PMID:9599657); Structural and biochemical insights into the degradation mechanism of chitosan by chitosanase OU01 (PMID:26145578)

Catalytic residues:
- Glu62 (Glu22 in PDB 1chk chain A, CATH 1.20.141.10): electrostatic stabiliser, proton shuttle (general acid/base)
- Asp80 (Asp40 in PDB 1chk chain A, CATH 3.30.386.10): proton shuttle (general acid/base)
- Thr85 (Thr45 in PDB 1chk chain A, CATH 3.30.386.10): electrostatic stabiliser
